EC 1.14.16.2: tyrosine 3-monooxygenase (BRENDA) (part 7 of 8)
Reaction: L-tyrosine + tetrahydrobiopterin + O2 = L-Dopa + 4a-hydroxytetrahydrobiopterin

Protein in Drosophila melanogaster: studied in [Friggi-Grelin 2003, Neckameyer 2005, Gruntenko 2009, Bowling 2008]
Natural substrates and products in Drosophila melanogaster: key enzyme in dopamine biosynthesis [Friggi-Grelin 2003]; key enzyme in dopamine biosynthesis. Tissue-specific expression of the isoenzymes generated through alternative splicing of the tyrosine hydroxylase gene is a vital step in Drosophila development [Friggi-Grelin 2003]; tyrosine hydroxylase stimulates GTP cyclohydrolase I activity [Bowling 2008]
Substrates and products in Drosophila melanogaster: L-tyrosine + (6R)-5,6,7,8-tetrahydrobiopterin + O2 -> 3,4-dihydroxyphenylalanine + ? [Friggi-Grelin 2003]; L-tyrosine + 6,7-dimethyl-2-amino-4-hydroxy-5,6,7,8-tetrahydopteridine + O2 -> 3,4-dihydroxyphenylalanine + ? [Neckameyer 2005]; L-tyrosine + 5,6,7,8-tetrahydro-L-biopterin + O2 -> 3,4-dihydroxy-L-phenylalanine + 4a-hydroxytetrahydro-L-biopterin [Gruntenko 2009]; L-tyrosine + 5,6,7,8-tetrahydrobiopterin + O2 -> 3,4-dihydroxy-L-phenylalanine + 4a-hydroxytetrahydrobiopterin [Bowling 2008]
Cofactors in Drosophila melanogaster: (6R)-5,6,7,8-tetrahydrobiopterin [Friggi-Grelin 2003]; 6,7-dimethyl-2-amino-4-hydroxy-5,6,7,8-tetrahydopteridine (strictly requirred) [Neckameyer 2005]; 5,6,7,8-tetrahydro-L-biopterin [Gruntenko 2009]; tetrahydrobiopterin [Bowling 2008]
Metals and ions in Drosophila melanogaster: Fe2+ (activating) [Neckameyer 2005]
Activators (+) in Drosophila melanogaster: 1,4-dithiothreitol (48% activity without dithiotreitol) [Neckameyer 2005]; 20-hydroxyecdysone (20-hydroxyecdysone feeding (0.06 mg) leads to a substantial rise in tyrosine hydroxylase activity) [Gruntenko 2009]; juvenile hormone-III (0.0001 or 0.0002 mg juvenile hormone-III application leads to a substantial rise in tyrosine hydroxylase activity) [Gruntenko 2009]; GTP cyclohydrolase I (as concentrations of 5,6,7,8-tetrahydrobiopterin are increased (0.025 and 0.1 mM), the specific activity of tyrosine hydroxylase is stimulated in the presence of GTP cyclohydrolase I isoform C) [Bowling 2008]
Inhibitors (-) in Drosophila melanogaster: 3-iodotyrosine [Neckameyer 2005]; alpha-methyl-p-tyrosine [Neckameyer 2005]; dopamine [Neckameyer 2005]; epinephrine [Neckameyer 2005]; L-Dopa [Neckameyer 2005]; L-phenylalanine [Neckameyer 2005]; norepinephrine [Neckameyer 2005]; dopamine (feedback inhibition, in the presence of 0.02 mM dopamine tyrosine hydroxylase enzyme specific activity is reduced by about 60%) [Bowling 2008]
Source tissue in Drosophila melanogaster: central nervous system (isoenzyme DHT1 is selectively expressed in central nervous system. DTH1 cannot perform the function of the DTH II in the hypoderm) [Friggi-Grelin 2003]; hypodermis (isoenzyme DHT2 is selectively expressed in central nervous system. DTH1 cannot perform the function of the DTH II in the hypoderm) [Friggi-Grelin 2003]; cell culture [Neckameyer 2005]; head [Bowling 2008]
Post-translational modification in Drosophila melanogaster: phosphoprotein (the enzyme is activated by cAMP-dependent protein kinase in vitro) [Neckameyer 2005]
Temperature optimum in Drosophila melanogaster: 31 °C [Neckameyer 2005]
Cloning in Drosophila melanogaster: expression Escherichia coli BL21(DE33) [Neckameyer 2005]; expressed in Escherichia coli BL21(DE3)pLysS cells [Bowling 2008]
Purification in Drosophila melanogaster: ammonium sulfate precipitation and Sephacryl S-300HR gel filtration [Bowling 2008]
Names used in Drosophila melanogaster: DTH1 [Friggi-Grelin 2003]; DTH2 [Friggi-Grelin 2003]; tyrosine hydroxylase [Friggi-Grelin 2003, Neckameyer 2005, Gruntenko 2009, Bowling 2008]; TH [Neckameyer 2005]

Protein in Mucuna pruriens var. utilis: studied in [Luthra 2010]
Substrates and products in Mucuna pruriens var. utilis: L-tyrosine + tetrahydrobiopterin + O2 -> 3,4-dihydroxy-L-phenylalanine + 4a-hydroxytetrahydrobiopterin + H2O [Luthra 2010]; tyramine + tetrahydrobiopterin + O2 -> dopamine + 4a-hydroxytetrahydrobiopterin [Luthra 2010]
Metals and ions in Mucuna pruriens var. utilis: Fe2+ (2 mM) [Luthra 2010]
KM in Mucuna pruriens var. utilis: 0.0041 mM for tetrahydrobiopterin (pH 7.0, 37°C) [Luthra 2010]; 0.8086 mM for L-tyrosine (pH 6.0, 37°C) [Luthra 2010]; 1.1 mM for tyramine (pH 7.0, 37°C) [Luthra 2010]
Specific activity in Mucuna pruriens var. utilis: 101 µmol/min/mg (L-tyramine, crude extract of mature leaves, pH 6.0, 37°C) [Luthra 2010]; 113 µmol/min/mg (L-tyrosine, crude extract of mature leaves, pH 6.0, 37°C) [Luthra 2010]
Source tissue in Mucuna pruriens var. utilis: leaf [Luthra 2010]; pod [Luthra 2010]; root [Luthra 2010]; seed (immature cell) [Luthra 2010]; stem [Luthra 2010]
Subunits in Mucuna pruriens var. utilis: x * 55000, SDS-PAGE, Western blot analysis [Luthra 2010]
Molecular weight in Mucuna pruriens var. utilis: 55000 Da (x * 55000, SDS-PAGE, Western blot analysis) [Luthra 2010]
pH optimum in Mucuna pruriens var. utilis: 6 (broad optimum pH 4.0-7.5) [Luthra 2010]
Temperature optimum in Mucuna pruriens var. utilis: 37 °C [Luthra 2010]
Thermal stability in Mucuna pruriens var. utilis: 20-45 °C (60 min) [Luthra 2010]
Purification in Mucuna pruriens var. utilis: centrifugation [Luthra 2010]
Names used in Mucuna pruriens var. utilis: tyrosine 3-monooxygenase [Luthra 2010]; tyrosine hydroxylase [Luthra 2010]

Protein in Bombyx mori: studied in [Li 2013]
Natural substrates and products in Bombyx mori: L-tyrosine + tetrahydrobiopterin + O2 -> 3,4-dihydroxy-L-phenylalanine + dihydrobiopterin + H2O [Li 2013]
Cofactors in Bombyx mori: tetrahydrobiopterin [Li 2013]
Metals and ions in Bombyx mori: Fe2+ (activates) [Li 2013]
Inhibitors (-) in Bombyx mori: guanidine hydrochloride (no activity at guanidine hydrochloride concentrations exceeding 0.6 M) [Li 2013]
KM in Bombyx mori: 0.0263 mM for L-tyrosine (recombinant wild type enzyme, at pH 7.5 and 37°C) [Li 2013]; 0.029 mM for L-tyrosine (native wild type enzyme, at pH 7.5 and 37°C) [Li 2013]; 0.0428 mM for L-tyrosine (mutant enzyme E434A, at pH 7.5 and 37°C) [Li 2013]; 0.0471 mM for tetrahydrobiopterin (native wild type enzyme, at pH 7.5 and 37°C) [Li 2013]; 0.0519 mM for tetrahydrobiopterin (recombinant wild type enzyme, at pH 7.5 and 37°C) [Li 2013]; 0.341 mM for tetrahydrobiopterin (mutant enzyme E434A, at pH 7.5 and 37°C) [Li 2013]
Source tissue in Bombyx mori: brain [Li 2013]; fat body [Li 2013]; larva [Li 2013]; nerve cord [Li 2013]
Variants in Bombyx mori: E434A (the mutant shows 35.6% of wild type activity. Furthermore, the mutation dramatically reduces its substrate affinity for tetrahydrobiopterin and decreases its activation by Fe2+) [Li 2013]
Subunits in Bombyx mori: x * 66200, SDS-PAGE [Li 2013]
Molecular weight in Bombyx mori: 66200 Da (x * 66200, SDS-PAGE) [Li 2013]
Thermal stability in Bombyx mori: 40-65 °C (minimal aggregation occurs for wild type enzyme after heating at 40°C-45 for 60 min. A steep decrease in activity is observed between 40 and 65°C, and a complete loss of activity occurs at temperatures above 70°C) [Li 2013]
Purification in Bombyx mori: heparin-Sepharose column chromatography, DEAE-Sepharose column chromatography, and Sephacryl S-200HR gel filtration [Li 2013]
Names used in Bombyx mori: tyrosine hydroxylase [Li 2013]

Protein in Pelophylax lessonae: ridibunda, frog; tyrosinase activity is modified to tyrosine hydroxylase activity via immobilization [Villanova 1984]
Natural substrates and products in Pelophylax lessonae: L-tyrosine + tetrahydrobiopterin + O2 -> 3,4-dihydroxy-L-phenylalanine + dihydrobiopterin + H2O (first step in biosynthesis of catecholamines such as norepinephrine, epinephrine and dopamine) [Villanova 1984]; L-tyrosine + tetrahydrobiopterin + O2 -> 3,4-dihydroxy-L-phenylalanine + dihydrobiopterin + H2O (reaction is coupled with ascorbate oxidation) [Villanova 1984]
Substrates and products in Pelophylax lessonae: L-tyrosine + ascorbate + O2 -> 3,4-dihydroxy-L-phenylalanine + dehydroascorbate + H2O [Villanova 1984]; L-tyrosine + tetrahydrobiopterin + O2 -> 3,4-dihydroxy-L-phenylalanine + dihydrobiopterin + H2O (product: 3,4-dihydroxy-L-phenylalanine is identical with dopa) [Villanova 1984]; tyrosinase activity is modified to tyrosine hydroxylase activity via immobilization [Villanova 1984]
Specific activity in Pelophylax lessonae: activity of immobilized enzyme under different conditions in bioreactors [Villanova 1984]; 3.46 µmol/min/mg (purified enzyme, immobilized) [Villanova 1984]
Source tissue in Pelophylax lessonae: epidermis [Villanova 1984]
Temperature optimum in Pelophylax lessonae: 25 °C (assay at) [Villanova 1984]
Stability in Pelophylax lessonae: enzyme is stabilized by immobilization on polyacrylamide-based support [Villanova 1984]
Storage in Pelophylax lessonae: -30°C, immobilized and lyophilized enzyme, stored in dry environment, unaltered more than 150 days [Villanova 1984]
Purification in Pelophylax lessonae: immobilization on polyacrylamide-based support [Villanova 1984]
Application in Pelophylax lessonae: synthesis (immobilization of tyrosinase on polyacrylamide-based support for production of L-dopa from L-tyrosine thereby modifying the enzyme activity to tyrosine hydroxylase) [Villanova 1984]
Names used in Pelophylax lessonae: monophenol monooxygenase [Villanova 1984]

Protein in Manduca sexta: studied in [Gorman 2007]
Natural substrates and products in Manduca sexta: L-tyrosine + tetrahydrobiopterin + O2 -> 3,4-dihydroxy-L-phenylalanine + 4a-hydroxytetrahydrobiopterin + H2O (the enzyme is a major producer of the DOPA required for both cuticle tanning and immune-associated melanization, overview; product: i.e. L-dopa) [Gorman 2007]
Substrates and products in Manduca sexta: L-tyrosine + tetrahydrobiopterin + O2 -> 3,4-dihydroxy-L-phenylalanine + 4a-hydroxytetrahydrobiopterin + H2O [Gorman 2007]
Cofactors in Manduca sexta: tetrahydrobiopterin [Gorman 2007]
Source tissue in Manduca sexta: egg (enzyme expression at the stage when the pharate larval cuticle begins to tan) [Gorman 2007]; larva (enzyme expression in the integument of molting larvae) [Gorman 2007]; tissue enzyme expression profile, overview [Gorman 2007]
Post-translational modification in Manduca sexta: phosphoprotein (the enzyme is phosphorylated by cAMP-dependent protein kinases at serine residues, e.g. Ser31) [Gorman 2007]
Subunits in Manduca sexta: tetramer (4 * 63100, about, recombinant enzyme, sequence calculation and gel filtration) [Gorman 2007]
Molecular weight in Manduca sexta: 63100 Da (4 * 63100, about, recombinant enzyme, sequence calculation and gel filtration) [Gorman 2007]; 250000 Da (about, recombinant enzyme, gel filtration) [Gorman 2007]
pI in Manduca sexta: 5.43 (sequence calculation) [Gorman 2007]
Cloning in Manduca sexta: DNA and amino acid sequence determination and analysis, expression of His-tagged enzyme in Escherichia coli strain XL-1 Blue [Gorman 2007]
Purification in Manduca sexta: recombinant His-tagged enzyme from Escherichia coli strain XL-1 Blue by nickel affinity chromatography and gel filtration [Gorman 2007]
Names used in Manduca sexta: tyrosine hydroxylase [Gorman 2007]

Protein in Callithrix jacchus: studied in [Karasawa 2007]
Source tissue in Callithrix jacchus: arcuate nucleus (contains tyrosine hydroxylase-immunoreactive neurons) [Karasawa 2007]; brain [Karasawa 2007]; medial longitudinal fasciculus (contains tyrosine hydroxylase-immunoreactive neurons) [Karasawa 2007]; comparison of the distributions of tyrosine hydroxylase and aromatic-Lamino acid decarboxylase, AADC, which catalyzes the back reaction of the tyrosine hydroxylase reaction, in the brain regions, overview [Karasawa 2007]; neuron (non-monoaminergic neurons, immunohistochemic analysis of enzyme distribution, overview) [Karasawa 2007]; nucleus solitarius (contains tyrosine hydroxylase-immunoreactive neurons) [Karasawa 2007]; olfactory tubercle (contains tyrosine hydroxylase-immunoreactive neurons) [Karasawa 2007]; paraventricular nucleus (contains tyrosine hydroxylase-immunoreactive neurons) [Karasawa 2007]; periaqueductal gray matter (contains tyrosine hydroxylase-immunoreactive neurons) [Karasawa 2007]; periventricular hypothalamic nucleus (contains tyrosine hydroxylase-immunoreactive neurons) [Karasawa 2007]; substantia nigra (contains tyrosine hydroxylase-immunoreactive neurons) [Karasawa 2007]; suprachiasmatic nucleus (preoptic, contains tyrosine hydroxylase-immunoreactive neurons) [Karasawa 2007]
Names used in Callithrix jacchus: tyrosine hydroxylase [Karasawa 2007]

Protein in Bactrocera dorsalis: oriental fruit fly [Chen 2018]
Natural substrates and products in Bactrocera dorsalis: L-tyrosine + tetrahydrobiopterin + O2 -> L-dopa + 4a-hydroxytetrahydrobiopterin + H2O [Chen 2018]
Inhibitors (-) in Bactrocera dorsalis: 3-iodo-L-tyrosine [Chen 2018]
Function in Bactrocera dorsalis: malfunction (enzyme suppression impairs Bactrocera dorsalis immunity) [Chen 2018]; physiological function (tyrosine hydroxylase coordinates larval-pupal tanning and immunity in Bactrocera dorsalis) [Chen 2018]
Expression in Bactrocera dorsalis: up-regulated (the enzyme is expressed in the epidermis during development or in the fat body after Beauveria bassiana infection) [Chen 2018]
Source tissue in Bactrocera dorsalis: epidermis [Chen 2018]; fat body [Chen 2018]; larva [Chen 2018]; pupa [Chen 2018]
Subunits in Bactrocera dorsalis: x * 65300, calculated from amino acid sequence [Chen 2018]
Molecular weight in Bactrocera dorsalis: 65300 Da (calculated from amino acid sequence) [Chen 2018]
pI in Bactrocera dorsalis: 5.4 (calculated from amino acid sequence) [Chen 2018]
Names used in Bactrocera dorsalis: tyrosine hydroxylase [Chen 2018]

Protein in Canis lupus familiaris: studied in [Ikeda 1967]; DBH (Q68CI2) [Banerjee 2014]
Reaction and mechanism in Canis lupus familiaris: L-tyrosine + a 5,6,7,8-tetrahydropteridine + O2 = L-dopa + a 4a-hydroxy-5,6,7,8-tetrahydropteridine (mechanism) [Ikeda 1967]
Natural substrates and products in Canis lupus familiaris: L-tyrosine + tetrahydrobiopterin + O2 -> L-dopa + 4a-hydroxytetrahydrobiopterin + H2O [Banerjee 2014]
Substrates and products in Canis lupus familiaris: L-phenylalanine + tetrahydropteridine + 2 O2 -> 3,4-dihydroxy-L-phenylalanine + dihydropteridine + 2 H2O [Ikeda 1967]; L-phenylalanine + tetrahydropteridine + O2 -> L-tyrosine + dihydropteridine + H2O [Ikeda 1967]; L-tyrosine + tetrahydrobiopterin + O2 -> 3,4-dihydroxy-L-phenylalanine + dihydrobiopterin + H2O (product: 3,4-dihydroxy-L-phenylalanine is identical with dopa) [Ikeda 1967]
Inhibitors (-) in Canis lupus familiaris: phenylalanine [Ikeda 1967]
Expression in Canis lupus familiaris: up-regulated (heterogeneous nuclear ribonucleoprotein K is a transactivator of enzyme transcription) [Banerjee 2014]
Source tissue in Canis lupus familiaris: adrenal gland [Ikeda 1967]; caudate nucleus [Ikeda 1967]
Cloning in Canis lupus familiaris: expressed in SN4741 cells [Banerjee 2014]
Names used in Canis lupus familiaris: tyrosine hydroxylase [Banerjee 2014]

Protein in Cavia porcellus: studied in [Ikeda 1967, Nagatsu 1964, Banerjee 2014]
Reaction and mechanism in Cavia porcellus: L-tyrosine + a 5,6,7,8-tetrahydropteridine + O2 = L-dopa + a 4a-hydroxy-5,6,7,8-tetrahydropteridine (mechanism) [Ikeda 1967]
Natural substrates and products in Cavia porcellus: L-tyrosine + tetrahydrobiopterin + O2 -> 3,4-dihydroxy-L-phenylalanine + dihydrobiopterin + H2O [Nagatsu 1964]; L-tyrosine + tetrahydrobiopterin + O2 -> L-dopa + 4a-hydroxytetrahydrobiopterin + H2O [Banerjee 2014]
Substrates and products in Cavia porcellus: L-phenylalanine + tetrahydropteridine + 2 O2 -> 3,4-dihydroxy-L-phenylalanine + dihydropteridine + 2 H2O [Ikeda 1967]; L-phenylalanine + tetrahydropteridine + O2 -> L-tyrosine + dihydropteridine + H2O [Ikeda 1967]; L-tyrosine + tetrahydrobiopterin + O2 -> 3,4-dihydroxy-L-phenylalanine + dihydrobiopterin + H2O (product: 3,4-dihydroxy-L-phenylalanine is identical with dopa) [Ikeda 1967, Nagatsu 1964]
Inhibitors (-) in Cavia porcellus: phenylalanine [Ikeda 1967, Nagatsu 1964]
Expression in Cavia porcellus: up-regulated (heterogeneous nuclear ribonucleoprotein K is a transactivator of enzyme transcription) [Banerjee 2014]
Source tissue in Cavia porcellus: adrenal gland [Ikeda 1967]; heart [Ikeda 1967]
Cloning in Cavia porcellus: expressed in SN4741 cells [Banerjee 2014]
Names used in Cavia porcellus: tyrosine hydroxylase [Banerjee 2014]

Protein in Schistosoma mansoni: studied in [Hamdan 1998]
Substrates and products in Schistosoma mansoni: L-tyrosine + tetrahydrobiopterin + O2 -> 3,4-dihydroxy-L-phenylalanine + dihydrobiopterin + H2O (tetrahydropterin absolutely required; product: 3,4-dihydroxy-L-phenylalanine is identical with dopa) [Hamdan 1998]; L-tyrosine + tetrahydrobiopterin + O2 <=> L-dopa + 4a-hydroxytetrahydrobiopterin + H2O [Hamdan 1998]
Inhibitors (-) in Schistosoma mansoni: Catecholamines [Hamdan 1998]; tyrosine (at concentrations above 0.03 mM) [Hamdan 1998]
KM in Schistosoma mansoni: 0.0095 mM for tyrosine [Hamdan 1998]; 0.045 mM for tetrahydrobiopterin [Hamdan 1998]
Specific activity in Schistosoma mansoni: 0.00003 µmol/min/mg (crude extract) [Hamdan 1998]; 0.78 µmol/min/mg (purified enzyme) [Hamdan 1998]
Cloning in Schistosoma mansoni: expression as His-tagged protein in Escherichia coli, amino acid sequence analysis [Hamdan 1998]
Purification in Schistosoma mansoni: recombinant from Escherichia coli [Hamdan 1998]
Names used in Schistosoma mansoni: TH [Hamdan 1998]

Protein in Schistosoma japonicum: studied in [Hu 2011]
Substrates and products in Schistosoma japonicum: L-tyrosine + tetrahydrobiopterin + O2 -> 3,4-dihydroxy-L-phenylalanine + 4a-hydroxytetrahydrobiopterin + H2O [Hu 2011]
Inhibitors (-) in Schistosoma japonicum: L-tyrosine (substrate inhibition at concentrations above 0.05 mM) [Hu 2011]
KM in Schistosoma japonicum: 0.0426 mM for tetrahydrobiopterin (pH 6.9, 37°C) [Hu 2011]
Specific activity in Schistosoma japonicum: 0.82 µmol/min/mg (pH 6.9, 37°C) [Hu 2011]
Expression in Schistosoma japonicum: down-regulated (in cercaria compared with the adult worm) [Hu 2011]
Subunits in Schistosoma japonicum: x * 54000, predicted, 55 kDa from SDS-PAGE of His-tagged version [Hu 2011]
Molecular weight in Schistosoma japonicum: 54000 Da (x * 54000, predicted, 55 kDa from SDS-PAGE of His-tagged version) [Hu 2011]
pI in Schistosoma japonicum: 5.81 (predicted) [Hu 2011]
Cloning in Schistosoma japonicum: a His-tagged version expressed in Escherichia coli BL21 (DE3) [Hu 2011]
Purification in Schistosoma japonicum: immobilized metal ion affinity chromatography (Ni2+) [Hu 2011]
Names used in Schistosoma japonicum: tyrosine hydroxylase [Hu 2011]

Protein in Caenorhabditis elegans: studied in [Calvo 2011]
Natural substrates and products in Caenorhabditis elegans: L-tyrosine + tetrahydrobiopterin + O2 -> 3,4-dihydroxy-L-phenylalanine + dihydrobiopterin + H2O (the enzyme shows high substrate specificity for L-tyrosine) [Calvo 2011]
Cofactors in Caenorhabditis elegans: tetrahydrobiopterin [Calvo 2011]
Inhibitors (-) in Caenorhabditis elegans: 3,4-dihydroxy-L-phenylalanine (product inhibition) [Calvo 2011]
IC50 in Caenorhabditis elegans: 0.0326 mM for 3,4-dihydroxy-L-phenylalanine (at pH 7.0 and 25°C) [Calvo 2011]
Specific activity in Caenorhabditis elegans: 68800 µmol/min/mg (with 1 mM L-tyrosine, at pH 7.0 and 25°C) [Calvo 2011]
Function in Caenorhabditis elegans: metabolism (tyrosine hydroxylase is the key enzyme in the synthesis of dopamine) [Calvo 2011]
Post-translational modification in Caenorhabditis elegans: phosphoprotein (the enzyme is phosphorylated at Ser35 by cAMP-dependent protein kinase) [Calvo 2011]
Cloning in Caenorhabditis elegans: expressed in Escherichia coli BL21(DE3) pLysS cells [Calvo 2011]
Purification in Caenorhabditis elegans: GST-Sepharose column chromatography [Calvo 2011]
Names used in Caenorhabditis elegans: CAT-2 [Calvo 2011]; tyrosine hydroxylase [Calvo 2011]

Protein in Portulaca grandiflora: studied in [Yamamoto 2001]
Substrates and products in Portulaca grandiflora: L-tyrosine + 2-amino-4-hydroxy-6,7-dimethyltetrahydropterin + O2 -> ? (synthetic pterin as electron donor) [Yamamoto 2001]; L-tyrosine + 2-amino-4-hydroxy-6-methyltetrahydropterin + O2 -> ? (synthetic pterin as electron donor) [Yamamoto 2001]; L-tyrosine + 6-methyl-5,6,7,8-tetrahydrobiopterin + O2 <=> 3,4-dihydroxy-L-phenylalanine + 6-methyl-4a-hydroxytetrahydrobiopterin [Yamamoto 2001]; L-tyrosine + tetrahydrobiopterin + O2 -> 3,4-dihydroxy-L-phenylalanine + dihydrobiopterin + H2O (product: 3,4-dihydroxy-L-phenylalanine is identical with dopa) [Yamamoto 2001]
Metals and ions in Portulaca grandiflora: Iron (Fe2+ activates) [Yamamoto 2001]; Mn2+ (activates) [Yamamoto 2001]
Inhibitors (-) in Portulaca grandiflora: inhibited by metal chelating agents [Yamamoto 2001]
KM in Portulaca grandiflora: 0.15 mM for 6-methyl-5,6,7,8-tetrahydrobiopterin [Yamamoto 2001]; 0.5 mM for tyrosine [Yamamoto 2001]
Source tissue in Portulaca grandiflora: callus (cell culture) [Yamamoto 2001]

Protein in Arvicanthis niloticus: the unstriped Nile grass rat, female animals [Mahoney 2007]
Natural substrates and products in Arvicanthis niloticus: L-tyrosine + tetrahydrobiopterin + O2 -> 3,4-dihydroxy-L-phenylalanine + 4a-hydroxytetrahydrobiopterin + H2O [Mahoney 2007]; in nocturnal species, rhythms in tyrosine hydroxylase-containing neurons in the hypothalamus appear to be responsible for rhythms in prolactin secretion, overview [Mahoney 2007]
Cofactors in Arvicanthis niloticus: tetrahydrobiopterin [Mahoney 2007]
Source tissue in Arvicanthis niloticus: brain [Mahoney 2007]; forebrain (cells in the basal forebrain) [Mahoney 2007]; hypothalamus [Mahoney 2007]; comparison of enzyme expressing cells of the diurnal rodent Arvicanthis niloticus with the enzyme of the nocturnal rodent Rattus norvegicus, vasoactive intestinal polypeptide colocalizes with the enzyme, enzyme distribution, overview [Mahoney 2007]; neuron [Mahoney 2007]
Names used in Arvicanthis niloticus: tyrosine hydroxylase [Mahoney 2007]

Protein in Protopterus annectens: studied in [Bruzzone 2009]
Source tissue in Protopterus annectens: brain [Bruzzone 2009]; cerebral cortex [Bruzzone 2009]; hypothalamus (in some cells of the hypothalamus, tyrosine hydroxylase is colocalized with vasoactive intestinal peptide) [Bruzzone 2009]; nucleus solitarius (of the solitary tract) [Bruzzone 2009]; olfactory bulb [Bruzzone 2009]; pituitary gland (in some cells of the pituitary gland, tyrosine hydroxylase is colocalized with vasoactive intestinal peptide, in the intermediate and neuronal lobes of the pituitary tyrosine hydroxylase is expressed in glial fibrillary acidic protein-contained cells) [Bruzzone 2009]; subpallium [Bruzzone 2009]; tegmentum [Bruzzone 2009]
Names used in Protopterus annectens: tyrosine hydroxylase [Bruzzone 2009]

Protein in Tribolium castaneum: A5YVV2 [Gorman 2010]
Source tissue in Tribolium castaneum: adult (7 daysold) [Gorman 2010]; epithelial cell [Gorman 2010]; pupa (5 days old) [Gorman 2010]
Subunits in Tribolium castaneum: x * 60000, Western blot analysis, 60.4 kDa predicted [Gorman 2010]
Molecular weight in Tribolium castaneum: 60000 Da (x * 60000, Western blot analysis, 60.4 kDa predicted) [Gorman 2010]
pI in Tribolium castaneum: 5.35 (predicted) [Gorman 2010]
Names used in Tribolium castaneum: tyrosine hydroxylase [Gorman 2010]

Protein in Tupaia belangeri: common tree shrew [McCollum 2014]
Natural substrates and products in Tupaia belangeri: L-tyrosine + tetrahydrobiopterin + O2 -> L-dopa + 4a-hydroxytetrahydrobiopterin + H2O [McCollum 2014]
Inhibitors (-) in Tupaia belangeri: dopamine [McCollum 2014]
Localisation in Tupaia belangeri: axon [McCollum 2014]; dendrite [McCollum 2014]; dendritic spine [McCollum 2014]
Source tissue in Tupaia belangeri: brain [McCollum 2014]
Names used in Tupaia belangeri: tyrosine hydroxylase [McCollum 2014]

Protein in Spodoptera exigua: M4GVG2 [Liu 2015]
Natural substrates and products in Spodoptera exigua: L-tyrosine + tetrahydrobiopterin + O2 -> L-dopa + 4a-hydroxytetrahydrobiopterin + H2O [Liu 2015]
Inhibitors (-) in Spodoptera exigua: 3-iodo-L-tyrosine [Liu 2015]
Function in Spodoptera exigua: physiological function (enzyme overexpression is involved in the pupal melanization of Spodoptera exigua) [Liu 2015]
Source tissue in Spodoptera exigua: integument [Liu 2015]; larva [Liu 2015]; pupa [Liu 2015]
Names used in Spodoptera exigua: tyrosine hydroxylase [Liu 2015]

Protein in Anopheles sinensis: A0A084W0Q1 (strain WX-LS) [Qiao 2016]
Natural substrates and products in Anopheles sinensis: L-tyrosine + tetrahydrobiopterin + O2 -> L-dopa + 4a-hydroxytetrahydrobiopterin + H2O [Qiao 2016]
Function in Anopheles sinensis: malfunction (suppression of enzyme expression results in cuticle tanning defects and impaired immunity with dramatically decreased survival rates and life spans of pupae) [Qiao 2016]; physiological function (the enzyme is crucial for maintaining pupal tanning and immunity in Anopheles sinensis) [Qiao 2016]
Expression in Anopheles sinensis: up-regulated (during pupal metamorphosis, enzyme expression is upregulated during the late stage of development) [Qiao 2016]
Source tissue in Anopheles sinensis: cuticle [Qiao 2016]; pupa [Qiao 2016]
Names used in Anopheles sinensis: tyrosine hydroxylase [Qiao 2016]

Protein in Ambystoma mexicanum: albus [Suzuki 2008]
Source tissue in Ambystoma mexicanum: central nervous system (immunohistochemic analysis of the enzyme distribution in mesencephalon, diencephalon, and telencephalon, detailed overview) [Suzuki 2008]; no enzyme in cerebellum, rhombencephalon, spinal cord, and pituitary gland [Suzuki 2008]; neuron (fibers and puncta) [Suzuki 2008]; nucleus preopticus posterior (high enzyme content) [Suzuki 2008]; tectum mesencephali (high enzyme content) [Suzuki 2008]
Names used in Ambystoma mexicanum: tyrosine hydroxylase [Suzuki 2008]

Protein in Gorilla gorilla: FCPF (Q40300) [Warner 2009]; studied in [Banerjee 2014]
Natural substrates and products in Gorilla gorilla: L-tyrosine + tetrahydrobiopterin + O2 -> L-dopa + 4a-hydroxytetrahydrobiopterin + H2O [Banerjee 2014]
Expression in Gorilla gorilla: up-regulated (heterogeneous nuclear ribonucleoprotein K is a transactivator of enzyme transcription) [Banerjee 2014]
Cloning in Gorilla gorilla: expressed in SH-SY5Y, SK-N-BE(2), and IMR-32 cells [Warner 2009]; expressed in SN4741 cells [Banerjee 2014]
Names used in Gorilla gorilla: tyrosine hydroxylase [Warner 2009, Banerjee 2014]

References:
[Ikeda 1967] Ikeda, M.; Levitt, M.; Udenfriend, S. Phenylalanine as substrate and inhibitor of tyrosine hydroxylase (1967), Arch. Biochem. Biophys., 120, 420-427.
[Nagatsu 1964] Nagatsu, T.; Levitt, M.; Udenfriend, S. Tyrosine hydroxylase.The initial step in norepinephrine biosynthesis (1964), J. Biol. Chem., 239, 2910-2917.
[Villanova 1984] Villanova, E.; Manjon, A.; Iborra, J.L. Tyrosine hydroxylase activity of immobilized tyrosinase on Enzyacryl-AA and CPG-AA supports: stabilization and properties (1984), Biotechnol. Bioeng., 26, 1306-1312.
[Hamdan 1998] Hamdan, F.F.; Ribeiro, P. Cloning and characterization of a novel form of tyrosine hydroxylase from the human parasite, Schistosoma mansoni (1998), J. Neurochem., 71, 1369-1380.
[Yamamoto 2001] Yamamoto, K.; Kobayashi, N.; Yoshitama, K.; Teramoto, S.; Komamine, A. Isolation and purification of tyrosine hydroxylase from callus cultures of Portulaca grandiflora (2001), Plant Cell Physiol., 42, 969-975.
[Friggi-Grelin 2003] Friggi-Grelin, F.; Iche, M.; Birman, S. Tissue-specific developmental requirements of Drosophila tyrosine hydroxylase isoforms (2003), Genesis, 35, 175-184.
[Neckameyer 2005] Neckameyer, W.S.; Holt, B.; Paradowski, T.J. Biochemical conservation of recombinant Drosophila tyrosine hydroxylase with its mammalian cognates (2005), Biochem. Genet., 43, 425-443.
[Karasawa 2007] Karasawa, N.; Hayashi, M.; Yamada, K.; Nagatsu, I.; Iwasa, M.; Takeuchi, T.; Uematsu, M.; Watanabe, K.; Onozuka, M. Tyrosine hydroxylase (TH)- and aromatic-L-amino acid decarboxylase (AADC)-immunoreactive neurons of the common marmoset (Callithrix jacchus) brain: an immunohistochemical analysis (2007), Acta Histochem. Cytochem., 40, 83-92.
[Gorman 2007] Gorman, M.J.; An, C.; Kanost, M.R. Characterization of tyrosine hydroxylase from Manduca sexta (2007), Insect Biochem. Mol. Biol., 37, 1327-1337.
[Mahoney 2007] Mahoney, M.M.; Ramanathan, C.; Smale, L. Tyrosine hydroxylase positive neurons and their contacts with vasoactive intestinal polypeptide-containing fibers in the hypothalamus of the diurnal murid rodent, Arvicanthis niloticus (2007), J. Chem. Neuroanat., 33, 131-139.
[Suzuki 2008] Suzuki, H.; Kubo, Y.; Yamamoto, T. Orexin-A immunoreactive cells and fibers in the central nervous system of the axolotl brain and their association with tyrosine hydroxylase and serotonin immunoreactive somata (2008), J. Chem. Neuroanat., 35, 295-305.
[Bruzzone 2009] Bruzzone, F.; dAmora, M.; Angelini, C.; Vallarino, M. Distribution pattern of tyrosine hydroxylase in the brain and pituitary of the lungfish Protopterus annectens (2009), Ann. N. Y. Acad. Sci., 1163, 358-360.
[Gruntenko 2009] Gruntenko, N.E.; Karpova, E.K.; Chentsova, N.A.; Adonyeva, N.V.; Rauschenbach, I.Y. 20-hydroxyecdysone and juvenile hormone influence tyrosine hydroxylase activity in Drosophila females under normal and heat stress conditions (2009), Arch. Insect Biochem. Physiol., 72, 263-272.
[Warner 2009] Warner, L.R.; Babbitt, C.C.; Primus, A.E.; Severson, T.F.; Haygood, R.; Wray, G.A. Functional consequences of genetic variation in primates on tyrosine hydroxylase (TH) expression in vitro (2009), Brain Res., 1288, 1-8.
[Bowling 2008] Bowling, K.M.; Huang, Z.; Xu, D.; Ferdousy, F.; Funderburk, C.D.; Karnik, N.; Neckameyer, W.; O'Donnell, J.M. Direct binding of GTP cyclohydrolase and tyrosine hydroxylase: regulatory interactions between key enzymes in dopamine biosynthesis (2008), J. Biol. Chem., 283, 31449-31459.
[Gorman 2010] Gorman, M.J.; Arakane, Y. Tyrosine hydroxylase is required for cuticle sclerotization and pigmentation in Tribolium castaneum (2010), Insect Biochem. Mol. Biol., 40, 267-273.
[Hu 2011] Hu, Y.; Shi, D.; Luo, Q.; Liu, Q.; Zhou, Y.; Liu, L.; Yu, L.; Wei, W.; Shen, J. Cloning and characterization of a novel enzyme: tyrosine hydroxylase from Schistosoma japonicum (2011), Parasitol. Res., 109, 1065-1074.
[Luthra 2010] Luthra, P.M.; Singh, S. Identification and optimization of tyrosine hydroxylase activity in Mucuna pruriens DC. var. utilis (2010), Planta, 231, 1361-1369.
[Calvo 2011] Calvo, A.; Pey, A.; Miranda-Vizuete, A.; Døskeland, A.; Martinez, A. Divergence in enzyme regulation between Caenorhabditis elegans and human tyrosine hydroxylase, the key enzyme in the synthesis of dopamine (2011), Biochem. J., 434, 133-141.
[Li 2013] Li, C.; Chen, Y.; Zhang, Z.; Gong, C.; Han, H.; Xu, W. Glu434 is an important amino acid residue for the activity, structure and stability of tyrosine hydroxylase of the silkworm, Bombyx mori (2013), Process Biochem., 48, 1665-1673.
[Banerjee 2014] Banerjee, K.; Wang, M.; Cai, E.; Fujiwara, N.; Baker, H.; Cave, J.W. Regulation of tyrosine hydroxylase transcription by hnRNP K and DNA secondary structure (2014), Nat. Commun., 5, 5769 .
[McCollum 2014] McCollum, L.A.; Roberts, R.C. Ultrastructural localization of tyrosine hydroxylase in tree shrew nucleus accumbens core and shell (2014), Neuroscience, 271, 23-34 .
[Chen 2018] Chen, E.H.; Hou, Q.L.; Wei, D.D.; Dou, W.; Liu, Z.; Yang, P.J.; Smagghe, G.; Wang, J.J. Tyrosine hydroxylase coordinates larval-pupal tanning and immunity in oriental fruit fly (Bactrocera dorsalis) (2018), Pest Manag. Sci., 74, 569-578 .
[Liu 2015] Liu, S.; Wang, M.; Li, X. Overexpression of tyrosine hydroxylase and dopa decarboxylase associated with pupal melanization in Spodoptera exigua (2015), Sci. Rep., 5, 11273 .
[Qiao 2016] Qiao, L.; Du, M.; Liang, X.; Hao, Y.; He, X.; Si, F.; Mei, T.; Chen, B. Tyrosine Hydroxylase is crucial for maintaining pupal tanning and immunity in Anopheles sinensis (2016), Sci. Rep., 6, 29835 .